Organism: Clostridioides difficile (strain 630) (Peptoclostridium difficile)

Member: Fructose-1,6-bisphosphatase class 3, gene fbp (CD630_11910), UniProt Q18B55, EC 3.1.3.11
  beta-D-fructose 1,6-bisphosphate + H2O = beta-D-fructose 6-phosphate + phosphate [RHEA:11064]
  Cofactors: Mn(2+)
  Evidence for the pathway: by sequence model
Member: Glucose-6-phosphate isomerase, gene pgi (CD630_32850), UniProt Q180C9, EC 5.3.1.9
  alpha-D-glucose 6-phosphate = beta-D-fructose 6-phosphate [RHEA:11816]
  Location: Cytoplasm
  Evidence for the pathway: by sequence model

Pathway: gluconeogenesis (carbohydrate biosynthesis) in Clostridioides difficile (strain 630) (Peptoclostridium difficile).
